Curated chemical-gene interactions, Comparative Toxicogenomics Database
Organism: Canis lupus familiaris

The compound results in decreased activity of protein:
- MMP2, MMP9 (PMID 12658210)

The compound results in decreased expression of protein:
- ITGB2 (PMID 12658210)

Effects on cell and tissue processes:
- the compound affects the reaction [Phenylephrine results in increased regulation of blood pressure], in Blood Vessels (PMID 12658210)

Compound: AMD 6221 (MeSH C453459)
